Organism: Mycobacterium bovis (strain ATCC BAA-935 / AF2122/97)

Regulator: Arginine repressor, gene argR (BQ2027_MB1685), UniProt P0A4Y9
  Location: Cytoplasm
  Function: Regulates arginine biosynthesis genes.

Sub-pathway: L-ornithine and N-acetyl-L-glutamate from L-glutamate and N(2)-acetyl-L-ornithine (cyclic)
Step 1 of 1: Arginine biosynthesis bifunctional protein ArgJ, gene argJ (BQ2027_MB1681), UniProt P63572, EC 2.3.1.35, 2.3.1.1
  N(2)-acetyl-L-ornithine + L-glutamate = N-acetyl-L-glutamate + L-ornithine [RHEA:15349]
  L-glutamate + acetyl-CoA = N-acetyl-L-glutamate + CoA + H(+) [RHEA:24292]
  Location: Cytoplasm
  Evidence for the pathway: by sequence model

Sub-pathway: N(2)-acetyl-L-ornithine from L-glutamate
Step 1 of 4: Arginine biosynthesis bifunctional protein ArgJ, gene argJ (BQ2027_MB1681), UniProt P63572, EC 2.3.1.35, 2.3.1.1
  N(2)-acetyl-L-ornithine + L-glutamate = N-acetyl-L-glutamate + L-ornithine [RHEA:15349]
  L-glutamate + acetyl-CoA = N-acetyl-L-glutamate + CoA + H(+) [RHEA:24292]
  Location: Cytoplasm
  Function: Catalyzes two activities which are involved in the cyclic version of arginine biosynthesis: the synthesis of N-acetylglutamate from glutamate and acetyl-CoA as the acetyl donor, and of ornithine by transacetylation between N(2)-acetylornithine and glutamate.
  Evidence for the pathway: by sequence model
Step 2 of 4: Acetylglutamate kinase, gene argB (BQ2027_MB1682), UniProt P0A4Y7, EC 2.7.2.8
  N-acetyl-L-glutamate + ATP = N-acetyl-L-glutamyl 5-phosphate + ADP [RHEA:14629]
  Location: Cytoplasm
  Evidence for the pathway: by sequence model
Step 3 of 4: N-acetyl-gamma-glutamyl-phosphate reductase, gene argC (BQ2027_MB1680), UniProt P63563, EC 1.2.1.38
  N-acetyl-L-glutamate 5-semialdehyde + phosphate + NADP(+) = N-acetyl-L-glutamyl 5-phosphate + NADPH + H(+) [RHEA:21588]
  Location: Cytoplasm
  Evidence for the pathway: by sequence model
Step 4 of 4: Acetylornithine aminotransferase, gene argD (BQ2027_MB1683), UniProt P63569, EC 2.6.1.11
  N(2)-acetyl-L-ornithine + 2-oxoglutarate = N-acetyl-L-glutamate 5-semialdehyde + L-glutamate [RHEA:18049]
  Cofactors: pyridoxal 5'-phosphate
  Location: Cytoplasm
  Evidence for the pathway: by sequence model

Sub-pathway: carbamoyl phosphate from bicarbonate
Step 1 of 1: Carbamoyl phosphate synthase small chain, gene carA (BQ2027_MB1418), UniProt Q7U055, EC 6.3.5.5
  hydrogencarbonate + L-glutamine + 2 ATP + H2O = carbamoyl phosphate + L-glutamate + 2 ADP + phosphate + 2 H(+) [RHEA:18633]
  L-glutamine + H2O = L-glutamate + NH4(+) [RHEA:15889]
  Function: Small subunit of the glutamine-dependent carbamoyl phosphate synthetase (CPSase). CPSase catalyzes the formation of carbamoyl phosphate from the ammonia moiety of glutamine, carbonate, and phosphate donated by ATP, constituting the first step of 2 biosynthetic pathways, one leading to arginine and/or urea and the other to pyrimidine nucleotides. The small subunit (glutamine amidotransferase) binds and cleaves glutamine to supply the large subunit with the substrate ammonia.
  Evidence for the pathway: by sequence model
Step 1 of 1: Carbamoyl phosphate synthase large chain, gene carB (BQ2027_MB1419), UniProt Q7U054, EC 6.3.4.16, 6.3.5.5
  hydrogencarbonate + L-glutamine + 2 ATP + H2O = carbamoyl phosphate + L-glutamate + 2 ADP + phosphate + 2 H(+) [RHEA:18633]
  hydrogencarbonate + NH4(+) + 2 ATP = carbamoyl phosphate + 2 ADP + phosphate + 2 H(+) [RHEA:18029]
  Cofactors: Mg(2+), Mn(2+)
  Function: Large subunit of the glutamine-dependent carbamoyl phosphate synthetase (CPSase). CPSase catalyzes the formation of carbamoyl phosphate from the ammonia moiety of glutamine, carbonate, and phosphate donated by ATP, constituting the first step of 2 biosynthetic pathways, one leading to arginine and/or urea and the other to pyrimidine nucleotides. The large subunit (synthetase) binds the substrates ammonia (free or transferred from glutamine from the small subunit), hydrogencarbonate and ATP and carries out an ATP-coupled ligase reaction, activating hydrogencarbonate by forming carboxy phosphate which reacts with ammonia to form carbamoyl phosphate.
  Evidence for the pathway: by sequence model

Sub-pathway: L-arginine from L-ornithine and carbamoyl phosphate
Step 1 of 3: Ornithine carbamoyltransferase, gene argF (BQ2027_MB1684), UniProt P0A5M9, EC 2.1.3.3
  carbamoyl phosphate + L-ornithine = L-citrulline + phosphate + H(+) [RHEA:19513]
  Location: Cytoplasm
Step 2 of 3: Argininosuccinate synthase, gene argG (BQ2027_MB1686), UniProt P63643, EC 6.3.4.5
  L-citrulline + L-aspartate + ATP = 2-(N(omega)-L-arginino)succinate + AMP + diphosphate + H(+) [RHEA:10932]
  Location: Cytoplasm
  Evidence for the pathway: by sequence model
Step 3 of 3: Argininosuccinate lyase, gene argH (BQ2027_MB1687), UniProt P0A4Z1, EC 4.3.2.1
  2-(N(omega)-L-arginino)succinate = fumarate + L-arginine [RHEA:24020]
  Location: Cytoplasm
  Evidence for the pathway: by sequence model

Pathway: L-arginine biosynthesis (amino-acid biosynthesis) in Mycobacterium bovis (strain ATCC BAA-935 / AF2122/97).
